Plasma treatment abolish siRNA-induced knockdown of NRF2
Non-thermal Plasma Activates Human Keratinocytes by Stimulation of Antioxidant and Phase II Pathways. Anke Schmidt, et al. J Biol Chem. 2015 Mar 13;290(11):6731-6750. PMC4358097, F11

Plasma treatment abolish siRNA-induced knockdown of NRF2. A, I–IV, immunofluorescence microscopy showing nuclear trafficking of NRF2 after plasma treatment. B, I–IV, HaCaT cells were transfected with a control scrambled siRNA or NRF2 siRNA and incubated for 72 h. After 60-s plasma treatment (20-min incubation), plasma effects on NRF2 localization were obtained. C, I–IV, increased plasma treatment time up to 180 s and prolonged incubation time (1 h) abolish siRNA-induced knockdown of NRF2 and enhanced expression of NRF2 in the cytosol and the nuclear translocation. D, functional annotation, pathway, network analysis, and graphical summary of NRF2 activation in keratinocytes after plasma treatment. The top gene interaction networks associated with plasma-treated HaCaT cells were predicted by IPA and are presented for all groups. About 30 genes are involved in the network. A solid line represents a direct interaction and a dashed line represents an indirect interaction between target genes (red, up-regulation; green, down-regulation). Plasma activates NRF2 signaling and induces an antioxidant response. Among others, HMOX1, FOS, JUN, JUNB/D, and BACH1 were regulated by plasma. Regulation of several components is simplified in the drawing.

Automatic matches of the figure's words to Homo sapiens gene names (unchecked): JUND, KEAP1, HMOX1, JUN, NQO1, BACH1, CSF2
